Curated model of A. baumannii ATCC 19606 (BioModels MODEL2406250008): Cyanoamino acid metabolism
Organism: Acinetobacter baumannii ATCC 19606 = CIP 70.34 = JCM 6841
5 reactions and 5 genes.

- L-Asparagine + H2O => L-Aspartate + Ammonia in the cytoplasm. L-Asparagine amidohydrolase (EC 3.5.1.1, 3.5.1.38, 3.5.5.4), encoded by PROKKA_00703 or PROKKA_03211.
- Tetrahydrofolate + L-Serine + H2O <=> Glycine + 5,10-Methylenetetrahydrofolate in the cytoplasm. 5,10-Methylenetetrahydrofolate:glycine hydroxymethyltransferase (EC 2.1.2.1), encoded by PROKKA_02319.
- 3-Cyano-L-alanine + L-Glutamate => gamma-Glutamyl-beta-cyanoalanine + H2O in the cytoplasm. (5-glutamyl)-peptide:amino-acid 5-glutamyltransferase (EC 2.3.2.2), encoded by PROKKA_00137.
- 3-Aminopropiononitrile + L-Glutamate => gamma-Glutamyl-beta-aminopropiononitrile + H2O in the cytoplasm. gamma-glutamyl-beta-aminopropiononitrile amidohydrolase (EC 2.3.2.2), encoded by PROKKA_00137.
- Formamide + H2O => Formate + Ammonia in the cytoplasm. Formamidase (EC 3.5.1.49), encoded by PROKKA_03618.